Curated chemical-gene interactions, Comparative Toxicogenomics Database
Organism: Rattus norvegicus

The compound binds to protein:
- Htr1b (PMID 11888550)

Effects on cell and tissue processes:
- [the compound binds to and results in increased activity of HTR1D protein] which results in decreased inhibitory postsynaptic potential, in Periaqueductal Gray, Neurons (PMID 19014464)

Compound: L 694247 (MeSH C085632)
